Tmem240 (MGI:MGI:3648074)
GO-CAM causal activity model. Organism: Mus musculus.

Annotated activities:
- Tmem240 has no recorded biological process [GO_REF:0000015]
- Tmem240 has protein binding; input Emd [PMID 32535204]
Other statements:
- Tmem240 (located in TMEM240-body) [PMID 32535204]